BSH (cpd26619) in ModelSEED biochemistry

formula C13H21N2O10S, charge -1, mass 398.0; SMILES [NH3+][C@@H](CS)C(=O)N[C@H]1[C@@H](O[C@@H](CC(=O)[O-])C(=O)[O-])O[C@H](CO)[C@@H](O)[C@@H]1O; InChIKey UHNHELGKNQMNGF-AOQKXWSCSA-M

Synonyms: (2S)-2-[(2-{[(2R)-2-ammonio-3-sulfanylpropanoyl]amino}-2-deoxy-alpha-D-glucopyranosyl)oxy]butanedioate; bacillithiol

MetaCyc CPD8J2-3; ChEBI 64876

Formed in:
- L-Cysteine + GlcN-Mal => H2O + BSH (rxn27005)
- H2O + S-formylbacillithiol => Formate + BSH (rxn46864)
- ATP + L-Cysteine + GlcN-Mal => ADP + Phosphate + H+ + BSH (rxn60184)
Consumed in:
- Formaldehyde + BSH => S-(hydroxymethyl)bacillithiol (rxn42075)
- Fosfomycin + BSH <=> bacillithiol-fosfomycin (rxn44234)